Kinetic measurements of one enzymatic reaction
Bacillus subtilis: ferredoxin---NAD+ reductase (EC 1.18.1.3), yumC (O05268). Source: Purification and characterization of ferredoxin-NADP+ reductase encoded by Bacillus subtilis yumC (PMID 15252706).
  - reverse direction; cofactor FAD; pH 7, 24 °C; concentration(Oxidized ferredoxin) 0 to 2e-06 M, concentration(NADH) 1e-05 M, concentration(unknown compound) 7.6e-09 M, kcat 0.4 ± 0.2 s^-1
Clostridium acetobutylicum: ferredoxin---NAD+ reductase (EC 1.18.1.3). Source: Regulation of Carbon and Electron Flow in Clostridium acteobutylicum Grown in Chemostat Culture at Neutral pH on Mixtures of Glucose and Glycerol (PMID 8113186).
  - forward direction; rate law Michaelis-Menten; pH 7, 30 °C; Km(Reduced ferredoxin) 1.6e-06 M, concentration(NAD+) 0.0016 M, concentration(unknown compound) 1.3 to 2.3 mg/ml, Vmax 5.167e-07 mol s^-1 g^-1
  - forward direction; rate law Michaelis-Menten; pH 7, 30 °C; Km(Reduced ferredoxin) 9e-10 M, Vmax 5.15e-06 mol s^-1 g^-1, concentration(NAD+) 0.0016 M, concentration(unknown compound) 1.3 to 2.3 mg/ml

Reaction: NAD+ + H+ + 2 Reduced ferredoxin <-> NADH + 2 Oxidized ferredoxin (SABIO-RK)